Thiamine pyrophosphate biosynthetic pathway in S
PurF-Independent Phosphoribosyl Amine Formation in yjgF Mutants of Salmonella enterica Utilizes the Tryptophan Biosynthetic Enzyme Complex Anthranilate Synthase-Phosphoribosyltransferase. Beth Ann Browne, et al. J Bacteriol. 2006 Oct;188(19):6786-6792. PMC1595518, F1

Thiamine pyrophosphate biosynthetic pathway in S. enterica. (A) Simplification of the biosynthetic pathway for thiamine production. Emphasis is placed on the two reactions relevant to this work. The reactions are catalyzed by the gene product indicated. The PurD reaction has been used in the coupled assay to monitor PRA formation in vitro (). (B) Reaction catalyzed by the TrpDE enzyme complex that results in an intermediate in the biosynthesis of tryptophan.
